Regulon: His_leader regulon
Species: Shewanella sp W3-18-1
Database: RegPrecise 3
Biological process: Histidine biosynthesis
Regulator family: RF00514
Regulog: His_leader - Shewanellaceae
Regulator type: RNA regulatory element
Size: 8 genes in 1 operons
Method: comparative genomics reconstruction; positions are relative to the first gene's start codon

Regulated operons:
Operon hisG-hisD-hisC-hisB-hisH-hisA-hisF-hisI
  Element: TCCACCATCACCACC... at -79 (score 48.9)
  hisG (Sputw3181_1831): ATP phosphoribosyltransferase (EC 2.4.2.17)
  hisD (Sputw3181_1830): Histidinol dehydrogenase (EC 1.1.1.23)
  hisC (Sputw3181_1829): Histidinol-phosphate aminotransferase (EC 2.6.1.9)
  hisB (Sputw3181_1828): Histidinol-phosphatase (EC 3.1.3.15) / Imidazoleglycerol-phosphate dehydratase (EC 4.2.1.19)
  hisH (Sputw3181_1827): Imidazole glycerol phosphate synthase amidotransferase subunit (EC 2.4.2.-)
  hisA (Sputw3181_1826): Phosphoribosylformimino-5-aminoimidazole carboxamide ribotide isomerase (EC 5.3.1.16)
  hisF (Sputw3181_1825): Imidazole glycerol phosphate synthase cyclase subunit (EC 4.1.3.-)
  hisI (Sputw3181_1824): Phosphoribosyl-AMP cyclohydrolase (EC 3.5.4.19) / Phosphoribosyl-ATP pyrophosphatase (EC 3.6.1.31)
